Organism: Homo sapiens
Source: OmniPath curated lncRNA targets

Targets, direction not stated (2):
- PRKRA (protein activator of interferon induced protein kinase EIF2AK2): ncRDeathDB; PMID 16160154, 19886912
- BCL2 (BCL2 apoptosis regulator): ncRDeathDB; PMID 19886912

lncRNA: EBER1(EBV)
